Possible Homo sapiens genes, matched automatically to the figure's text: ERBB2, KRAS, HRAS, NRAS, ZHX2, ARAF, BRAF, RAF1, MAP2K7, MAP2K1, MAP2K2, EPHB2, MAPK1, MAPK3, PIK3CA, PIK3CB, PIK3CD, PIK3CG, PIK3R3, PIK3R4, PIK3R5, PIK3R6, PIK3R1, PIK3R2, AKT1, AKT2, AKT3, ERBB3

Caption: Mechanism of action of trastuzumab and pertuzumab on HER2-positive breast cancer. Trastuzumab binds to the extracellular domain of HER2 receptor to prevent it from being activated, decreasing the expression of the MAPK signaling cascade that results in a reduction of transcription factors’ transcription important for tumor proliferation. Pertuzumab binds to HER3, preventing HER2-HER3 heterodimerization, which inhibits the phosphorylation of PI3K subunits, decreasing the activation of the PI3K/AKT signaling pathway, which in turn does not activate the transcription of transcription factors important for cell proliferation. [Biorender, 2025]
Paper: Molecular Subtypes and Mechanisms of Breast Cancer: Precision Medicine Approaches for Targeted Therapies. Eduarda Carvalho, et al. Cancers (Basel). 2025 Apr;17(7). PMC11987866, F3
Pathway figure: Action of trastuzumab and pertuzumab on HER2-positive breast cancer
